Caption: The ER stress activates both IRE1 (light blue box) and MAP kinase Slt2 or ERK1 (colored in brick red). Active IRE1 removes the intronic sequence (orange dotted line) from the HAC1 or XBP1 mRNA, which is depicted with a 5’-cap (m7G) and 3’-poly(A) tail (An). The matured HAC1/XBP1 mRNA (gray wavy line) translates Hac1/Xbp1 protein that binds to the upstream sequence of the UPR genes, thus activating their transcription. Active Slt2 promotes expression of chaperones of proteosome via Rpn4 as reported earlier36 as well as phosphorylates and activates the transcriptional activator Rlm1 or human counterpart MEF2C. Rlm1 induces the transcription of IRE1, thus facilitating HAC1 mRNA splicing
Paper: The transcription factor Rlm1 couples the MAPK Slt2/ERK1 pathway to the IRE1-driven unfolded protein response. Anish Chakraborty, et al. Commun Biol. 2026;9(NA). PMC13284371, F8
Pathway figure: Proposed link between IRE1 and MAPK Slt2 signaling pathways
